# NST-628
Type: synthetic organic

Targets:
B-Raf proto-oncogene, serine/threonine kinase [BRAF] (inhibitor, binding; pKd 7.3; human; PMID 38588399)
Raf-1 proto-oncogene, serine/threonine kinase [RAF1] (inhibitor, binding; pKd 7.4; human; PMID 38588399)